Pafah1b1 (MGI:MGI:109520)
Organism: Mus musculus
Type: Gene Ontology causal activity model

Annotated activities:
- Pafah1b1 has identical protein binding; input Pafah1b1 [physical interaction: PMID 11344260]
- Pafah1b1 has microtubule binding [sequence orthology: GO_REF:0000008]
- Pafah1b1 acts causally upstream of or within osteoclast development (results in development of osteoclast) [mutant phenotype: PMID 22073305]
- Pafah1b1 acts causally upstream of or within vesicle transport along microtubule (occurs in fibroblast) [genetic interaction: PMID 16107726]
- Pafah1b1 acts causally upstream of or within negative regulation of JNK cascade [genetic interaction: PMID 22073305]
- Pafah1b1 acts causally upstream of or within neuron migration (results in movement of granule cell) [genetic interaction, mutant phenotype: PMID 14507966, PMID 16107726]
- Pafah1b1 acts causally upstream of or within adult locomotory behavior [mutant phenotype: PMID 10541472]
- Pafah1b1 acts causally upstream of or within hippocampus development (results in development of hippocampus) [genetic interaction: PMID 17330141]
- Pafah1b1 acts causally upstream of or within acrosome assembly [mutant phenotype: PMID 13129914]
- Pafah1b1 acts causally upstream of or within cell migration [mutant phenotype: PMID 12629176]
- Pafah1b1 acts causally upstream of or within regulation of GTPase activity [mutant phenotype: PMID 14507966]
- Pafah1b1 acts causally upstream of or within retrograde axonal transport [direct assay: PMID 11163259]
- Pafah1b1 acts causally upstream of or within neuron migration (occurs in telencephalon; results in movement of inhibitory interneuron) [mutant phenotype: PMID 15331402]
- Pafah1b1 acts causally upstream of or within positive regulation of cytokine-mediated signaling pathway [mutant phenotype: PMID 22073305]
- Pafah1b1 acts causally upstream of or within learning or memory [mutant phenotype: PMID 10541472]
- Pafah1b1 acts causally upstream of or within cerebral cortex development [mutant phenotype: PMID 11344260]
- Pafah1b1 acts causally upstream of or within neuron migration (occurs in telencephalon; results in movement of interneuron) [mutant phenotype: PMID 15331402]
- Pafah1b1 acts causally upstream of or within protein secretion (occurs in osteoclast) [mutant phenotype: PMID 22073305]
- Pafah1b1 acts causally upstream of or within layer formation in cerebral cortex [genetic interaction: PMID 17330141]
- Pafah1b1 acts causally upstream of or within hippocampus development [mutant phenotype: PMID 10729324]
- Pafah1b1 acts causally upstream of or within neuromuscular process controlling balance [mutant phenotype: PMID 10541472]
- Pafah1b1 acts causally upstream of or within maintenance of centrosome location (occurs in cochlear inner hair cell; occurs in organ of Corti) [mutant phenotype: PMID 23533177]
- Pafah1b1 acts causally upstream of or within actin cytoskeleton organization [mutant phenotype: PMID 14507966]
- Pafah1b1 acts causally upstream of or within transmission of nerve impulse [mutant phenotype: PMID 17433713]
- Pafah1b1 acts causally upstream of or within neuron migration (occurs in hippocampus; results in movement of pyramidal neuron) [genetic interaction: PMID 16107726]
- Pafah1b1 acts causally upstream of or within neuron migration [mutant phenotype: PMID 9697693]
- Pafah1b1 acts causally upstream of or within neuroblast proliferation [mutant phenotype: PMID 12629176]
- Pafah1b1 acts causally upstream of or within nuclear membrane disassembly [mutant phenotype: PMID 18809722]
- Pafah1b1 acts causally upstream of or within chemical synaptic transmission [mutant phenotype: PMID 10729324]
- Pafah1b1 acts causally upstream of or within ameboidal-type cell migration (results in movement of osteoclast) [mutant phenotype: PMID 22073305]
- Pafah1b1 acts causally upstream of or within microtubule cytoskeleton organization (occurs in Kupffer cell) [mutant phenotype: PMID 22073305]
- Pafah1b1 acts causally upstream of or within microtubule cytoskeleton organization (occurs in fibroblast) [genetic interaction: PMID 16107726]
- Pafah1b1 acts causally upstream of or within microtubule cytoskeleton organization (occurs in hippocampus; occurs in CNS neuron (sensu Vertebrata)) [genetic interaction: PMID 16107726]
- Pafah1b1 has phosphoprotein binding; input Dab1 [physical interaction: PMID 14578885]
- Pafah1b1 has protein binding; input Clip1 [physical interaction: PMID 11940666]
- Pafah1b1 has protein binding; input Ndel1 [physical interaction: PMID 18331715]
- Pafah1b1 has protein binding [physical interaction: PMID 18983980]
- Pafah1b1 has protein binding; input Plekhm1 [physical interaction: PMID 22073305]
- Pafah1b1 has protein binding; input Dctn1 [physical interaction: PMID 22073305]
- Pafah1b1 has protein binding; input Dync1i1 [physical interaction: PMID 22073305]
- Pafah1b1 has protein binding; input Katnb1 [physical interaction: PMID 16203747]
Other statements:
- Pafah1b1 (located in cell leading edge) [direct assay: PMID 14691133]
- Pafah1b1 (located in centrosome) [direct assay: PMID 11163260]
- Pafah1b1 (located in cytoplasm) [direct assay: PMID 12950100]
- Pafah1b1 (located in cytoplasm) [direct assay: PMID 29078390]
- Pafah1b1 (located in microtubule cytoskeleton (part of spermatid)) [direct assay: PMID 13129914]
- Pafah1b1 (located in microtubule cytoskeleton) [direct assay: PMID 17314247]
- Pafah1b1 (located in motile cilium (part of ciliated epithelial cell; part of epithelial layer of oviduct)) [direct assay: PMID 17314247]
- Pafah1b1 (located in motile cilium (part of tracheal epithelial cell; part of trachea)) [direct assay: PMID 17314247]
- Pafah1b1 (located in not non-motile cilium (part of granulosa cell (part of oviduct))) [direct assay: PMID 17314247]
- Pafah1b1 (located in nuclear envelope) [sequence similarity: PMID 18809722]
- Pafah1b1 (located in perinuclear region of cytoplasm) [direct assay: PMID 14578885]
- Pafah1b1 (located in stereocilium (part of cochlea; part of cochlear inner hair cell)) [direct assay: PMID 23533177]
- Pafah1b1 (part of microtubule associated complex) [direct assay: PMID 11163259]